polychlorodibenzofuran
Pusa sibirica, Comparative Toxicogenomics Database, MeSH C016068

Polychlorodibenzofuran results in increased expression of mRNA:
- AHR (PMID 16111922)
